fujiflavone P40
Rattus norvegicus, Comparative Toxicogenomics Database, MeSH C473894

Fujiflavone P40 results in decreased expression of mRNA:
- Bad, Ccnd1, Ccnd3, Hspa9, Hyou1, Nme1, Odc1, Ptma (PMID 14656947)

Fujiflavone P40 results in increased expression of mRNA:
- Cdk4, Gpx1, Gstm2, Gstp1, Hspb1, Mgst1, Serpinh1 (PMID 14656947)
